# Sexangularetin
KEGG compound C10185
Also called: Herbacetin 8-methyl ether

Properties:
- Formula: C16H12O7
- Exact mass: 316.0583
- Mol weight: 316.26

Classification:
- Lipids > PK  Polyketides > PK12 Flavonoids > PK1211 Flavones and Flavonols
- Phytochemical compounds > Flavonoids > Flavonoids > Flavonols

Cross-references:
- CAS: 571-74-4
- PubChem: 12371
- ChEBI: 9131
- LIPIDMAPS: LMPK12113150
- KNApSAcK: C00001100
- J-GLOBAL: J688.363J
